Pathway figure: DAMPs exposure
Paper: Immunogenic Cell Death and Immunotherapy of Multiple Myeloma. Alfonso Serrano-del Valle, et al. Front Cell Dev Biol. 2019;7:50. PMC6476910, F2
Possible Homo sapiens genes, matched automatically to the figure's text: ATF6, ATF4, EIF2A, ATG5, ATG7, LAMP1, BAX, ROCK1, SNAP23, PANX1

Caption: Mechanisms of DAMPs exposure. Differential mobilization pathways can be observed between Type I and Type II ICD inducers, defined by their off-targeted or targeted effect on the ER, respectively. Exposure of CRT in the plasma membrane upon treatment with Type I ICD inducers requires an intrincate pathway with activation of the ER stress–ROS signaling mediated by the activation of the PERK, and the ensuing phosphorylation of eiF2α. This is followed by the required cleavage of B-cell receptor-associated protein 31 (BAP31) by preapoptotic caspase-8. Bax/Bak activation is also mandatory in this process. Finally CRT relocation also requires anterograde ER-Golgi trafficking and the exocytic pathway in a SNAP23-dependent manner (). Along all the way from the ER to the plasma membrane, CRT is accompanied by ERp57. Upon treatment with Type II ICD inducers fewer requirements are needed, since this pathway only relies on PERK, Bax, Bak, and the secretory pathway. Regarding ATP secretion upon type II ICD inducers treatment, it follows a pathway quite similar to that of CRT, except for Bax/Bak and involving partially caspase 8. Type I ICD inducers require an independent pathway mediated by autophagy as ATG5, ATG7 and BCN1 are required in ATP release. Moreover, other molecules involved in different cellular processes like lysosomal exocytosis (LAMP1), membrane blebbing (ROCK1), apoptotic machinery (caspases) and membrane permeabilization (PANX1) have been shown to be essential in type I ICD-induced ATP externalization (). CRT, calreticulin; eIF2a, eukaryotic initiation factor 2; ER, endoplasmic reticulum; ICD, immunogenic cancer cell death; PANX1, Pannexin 1; PERK, protein kinase R-like ER kinase; PI3K, phosphatidylinositol-4,5-bisphosphate 3-kinase; ROCK1, rho-associated, coiled-coil-containing protein kinase 1; ROS, reactive oxygen species; SNARE, SNAP (soluble N-ethylmaleimide-sensitive factor attachment protein) receptor.
